Reaction: ATP + Arg-Pro-Arg-Ala-Ala-Thr-Phe <-> ADP + Arg-Pro-Arg-Ala-Ala-Thr-phosphate-Phe (SABIO-RK)

Homo sapiens: non-specific serine/threonine protein kinase (EC 2.7.11.1), AKT1 (P31749). Source: A specific role for AKT3 in the genesis of ovarian cancer through modulation of G(2)-M phase transition (PMID 17178867).
  - ATP + Arg-Pro-Arg-Ala-Ala-Thr-Phe => ADP + Arg-Pro-Arg-Ala-Ala-Thr-phosphate-Phe; recombinant; pH 7.5, 30 °C; Vmax 1.513e-06 ± 5.5e-08 mol s^-1 g^-1, concentration(ATP) 5e-05 M, Km(Arg-Pro-Arg-Ala-Ala-Thr-Phe) 3.85e-05 ± 3.1e-06 M
Homo sapiens: non-specific serine/threonine protein kinase (EC 2.7.11.1), AKT1 (P31749). Source: Molecular basis for the substrate specificity of protein kinase B; comparison with MAPKAP kinase-1 and p70 S6 kinase (PMID 8985174).
  - ATP + Arg-Pro-Arg-Ala-Ala-Thr-Phe => Arg-Pro-Arg-Ala-Ala-Thr-phosphate-Phe + ADP; rate law Michaelis-Menten; recombinant; pH 7.5, 30 °C; concentration(ATP) 0.0001 M, concentration(unknown compound) 3.333e-09 M s^-1, Vmax 3.833e-06 mol s^-1 g^-1, Km(Arg-Pro-Arg-Ala-Ala-Thr-Phe) 2.5e-05 M, concentration(Arg-Pro-Arg-Ala-Ala-Thr-Phe) 0 to 3e-05 M
Homo sapiens: non-specific serine/threonine protein kinase (EC 2.7.11.1), AKT1 (P31749). Source: Activation of protein kinase B beta and gamma isoforms by insulin in vivo and by 3-phosphoinositide-dependent protein kinase-1 in vitro: comparison with protein kinase B alpha (PMID 9512493).
  - ATP + Arg-Pro-Arg-Ala-Ala-Thr-Phe => Arg-Pro-Arg-Ala-Ala-Thr-phosphate-Phe + ADP; rate law Michaelis-Menten; concentration(Arg-Pro-Arg-Ala-Ala-Thr-Phe) 3e-05 M, Km(Arg-Pro-Arg-Ala-Ala-Thr-Phe) 2.5e-05 M
Homo sapiens: non-specific serine/threonine protein kinase (EC 2.7.11.1), AKT2 (P31751). Source: Activation of protein kinase B beta and gamma isoforms by insulin in vivo and by 3-phosphoinositide-dependent protein kinase-1 in vitro: comparison with protein kinase B alpha (PMID 9512493).
  - Arg-Pro-Arg-Ala-Ala-Thr-Phe + ATP => Arg-Pro-Arg-Ala-Ala-Thr-phosphate-Phe + ADP; rate law Michaelis-Menten; concentration(Arg-Pro-Arg-Ala-Ala-Thr-Phe) 3e-05 M, Km(Arg-Pro-Arg-Ala-Ala-Thr-Phe) 1.1e-05 M
Homo sapiens: non-specific serine/threonine protein kinase (EC 2.7.11.1), AKT3 (Q9Y243). Source: A specific role for AKT3 in the genesis of ovarian cancer through modulation of G(2)-M phase transition (PMID 17178867).
  - ATP + Arg-Pro-Arg-Ala-Ala-Thr-Phe => Arg-Pro-Arg-Ala-Ala-Thr-phosphate-Phe + ADP; recombinant; pH 7.5, 30 °C; concentration(ATP) 5e-05 M, Km(Arg-Pro-Arg-Ala-Ala-Thr-Phe) 0.0001485 ± 1.17e-05 M, Vmax 2.227e-05 ± 1.045e-06 mol s^-1 g^-1
Homo sapiens: non-specific serine/threonine protein kinase (EC 2.7.11.1), AKT3 (Q9Y243). Source: Activation of protein kinase B beta and gamma isoforms by insulin in vivo and by 3-phosphoinositide-dependent protein kinase-1 in vitro: comparison with protein kinase B alpha (PMID 9512493).
  - Arg-Pro-Arg-Ala-Ala-Thr-Phe + ATP => Arg-Pro-Arg-Ala-Ala-Thr-phosphate-Phe + ADP; rate law Michaelis-Menten; Km(Arg-Pro-Arg-Ala-Ala-Thr-Phe) 1.1e-05 M, concentration(Arg-Pro-Arg-Ala-Ala-Thr-Phe) 3e-05 M